Cytoplasmic and Nuclear Functions of cIAP1
Cytoplasmic and Nuclear Functions of cIAP1. Aymeric Zadoroznyj, et al. Biomolecules. 2022 Feb;12(2):322. PMC8869227, F4

Regulation of signaling pathways by cIAP1. The cIAP1-TRAF2 E3-Ubiquitin ligase complex regulates the cellular content of NIK by mediating its ubiquitin-proteasome dependent degradation. The recruitment of cIAP1/TRAF2 to TNFR2, CD30, CD40 or BAFF-R releases NIK that in turn stimulates the non-canonical NF-κB signaling pathway. In the TLR4-associated signaling complex, cIAP1 induces the ubiquitination and degradation of TRAF3. cIAP1/TRAF2 forms a secondary cytoplasmic complex leading to NF-kB / MAPK activation. In TNFR1-associated complex, cIAP1 induces the ubiquitination of RIP1 and other components of the complex, resulting in the assembly of the signaling platform driving NF-κB and MAPK activation. cIAP1-mediated ubiquitination of RIP1 inhibits its kinase activity required for the assembly of cytoplasmic RIP-containing platforms leading to apoptotic or necrotic cell death. cIAP1 controls the cycle of activation of cdc42. The recruitment of cIAP1/TRAF2 to TNFR-associated signaling complex releases cdc42 for activation. BAFF-R: B-cell activating factor receptor; CD40-R: Cluster of differentiation 40 receptor, IKKα, β or γ: Inhibitor of κB kinase α, β or γ; LUBAC: linear ubiquitin chain assembly complex; Myd88: Myeloid differentiation primary response 88; NIK: NF-κB-inducing kinase; Rho-GDI: Rho-guanine-nucleotide dissociation inhibitors; TAB1, 2 or 3: transforming growth factor-activated kinase1-binding protein 1, 2, and 3; TAK1:tumor growth factor-β-activated kinase 1; TLR 4: toll-like receptor 4; TNFR2: tumor necrosis factor Receptor 2, TRADD: TNFR-associated death domain; TRIF: toll–interleukin 1 receptor domain-containing adaptor inducing IFN-β.

Candidate Homo sapiens genes, from OCR of the figure and alias matching: CD40, TRAF2, TRAF3, MYD88, TLR4, TAB1, TAB2, TAB3, TRADD, CDC42
Candidate Mus musculus genes, from OCR of the figure and alias matching: Cd40, Traf2, Traf3, Myd88, Tlr4, Tab1, Tab2, Tab3, Tradd, Cdc42
